Ddah2 (MGI:MGI:1859016)
GO-CAM causal activity model. Organism: Mus musculus.

Annotated activities:
- Ddah2 has not dimethylargininase activity [mutant phenotype: PMID 37296100]